GRHL1 (grainyhead like transcription factor 1)
Homo sapiens, OmniPath curated transcription factor targets

Targets, with the resources that list them (1):
- CYP11A1 (cytochrome P450 family 11 subfamily A member 1): CollecTRI, DoRothEA, ExTRI, GEREDB, NTNU.Curated, TRRUST; PMID 16730372, 18004979
